ATL3 (Homo sapiens): relations recorded in Comparative Toxicogenomics Database
Gene-to-gene relations here were derived automatically, often by joining two papers through a shared chemical. They need not mean that one gene acts on the other.

ATL3 has its expression controlled by INS [PMID 28628672]; NOG [PMID 27188386].
ATL3 is affected by 3-isobutyl-1-methyl-7H-xanthine [PMID 28628672]; 4,4'-sulfonyldiphenol [PMID 34186270]; Arsenic [PMID 18414638]; Bisphenol B [PMID 34186270]; N(alpha)-methyl-L-tryptophan [PMID 31054353]; Resveratrol [PMID 23557933]; acrolein [PMID 32699268]; aflatoxin B1 [PMID 27153756]; alpha-pinene [PMID 32699268]; benzo[a]pyrene [PMID 22316170]; bisphenol A [PMID 28628672, 34186270]; cadmium atom [PMID 35301059]; crocidolite asbestos [PMID 24160326]; cyclosporin A [PMID 20106945]; dexamethasone [PMID 28628672]; dorsomorphin [PMID 27188386]; ethyl methanesulfonate [PMID 23649840]; indometacin [PMID 28628672]; ivermectin [PMID 32959892]; mercury dibromide [PMID 26272509, 27188386]; methyl methanesulfonate [PMID 23649840]; nickel atom [PMID 25583101]; nickel sulfate [PMID 22714537]; ozone [PMID 32699268, 35430440]; p-chloromercuribenzoic acid [PMID 26272509, 27188386].
ATL3 is affected by paracetamol [PMID 21420995, 22230336]; phenylmercury acetate [PMID 26272509, 27188386]; potassium chromate [PMID 22714537]; ribonucleotide; sunitinib [PMID 31533062]; temozolomide [PMID 31758290]; valproic acid [PMID 23179753, 24935251, 25979313, 26272509, 27188386, 28001369 and 1 more]; volatile organic compound [PMID 32699268].